leucoselect phytosome
Homo sapiens, Comparative Toxicogenomics Database, MeSH C000624588

Leucoselect phytosome results in decreased expression of:
- MIR17HG, MIR19A, MIR19B1 (PMID 27289489)
